Organism: Homo sapiens

Ligands in cell-cell communication lists:
- [this receptor] (Protocadherin beta-15): listed by CellChatDB v2, ConnectomeDB2025; PCDH signalling; cell-cell contact; inferred from the human pair; PMID 35253643, 32694982, 25171406

Receptor: PCDHB15
Protein name: Protocadherin beta-15